isosafrole
Oncorhynchus mykiss, Comparative Toxicogenomics Database, MeSH C015959

Isosafrole affects the expression of mRNA:
- CYP1A1 (PMID 10860869)

Isosafrole results in increased expression of mRNA:
- CYP1A3 (PMID 10860869)
